Organism: Homo sapiens
Source: PhosphoSitePlus regulatory sites

Modified sites with a known effect (4):
- Y90 phosphorylation: SVEEVPLyGNLHYLQ | domain SIT | function: molecular association, regulation | protein binding: GRB2 (induced) | note: Y90 is major binding site. | PMID 11433379
- Y148 phosphorylation: GPGTPVKySEVVLDS | function: molecular association, regulation | protein binding: SHP-2 (induced) | PMID 10209036
- Y169 phosphorylation: SGPEPELyASVCAQT | function: activity, inhibited | note: SIT inhibition of T cell activation | PMID 11433379
- Y188 phosphorylation: ASFPDQAyANSQPAA | function: molecular association, regulation | protein binding: GRB2 (induced) | note: Y90 is major binding site. | PMID 11433379

Protein: SIT1 (signaling threshold regulating transmembrane adaptor 1)
Protein type: Adaptor/scaffold; Membrane protein, integral
UniProt: Q9Y3P8
